Organism: Pseudomonas putida (strain GB-1)

Sub-pathway: D-glyceraldehyde 3-phosphate and glycerone phosphate from D-glucose
Step 2 of 4: Glucose-6-phosphate isomerase, gene pgi (PputGB1_4700), UniProt B0KHW6, EC 5.3.1.9
  alpha-D-glucose 6-phosphate = beta-D-fructose 6-phosphate [RHEA:11816]
  Location: Cytoplasm
  Function: Catalyzes the reversible isomerization of glucose-6-phosphate to fructose-6-phosphate.
  Evidence for the pathway: by sequence model

Sub-pathway: D-glyceraldehyde 3-phosphate from glycerone phosphate
Step 1 of 1: Triosephosphate isomerase, gene tpiA (PputGB1_4716), UniProt B0KHY2, EC 5.3.1.1
  D-glyceraldehyde 3-phosphate = dihydroxyacetone phosphate [RHEA:18585]
  Location: Cytoplasm
  Function: Involved in the gluconeogenesis. Catalyzes stereospecifically the conversion of dihydroxyacetone phosphate (DHAP) to D-glyceraldehyde-3-phosphate (G3P).
  Evidence for the pathway: by sequence model

Sub-pathway: pyruvate from D-glyceraldehyde 3-phosphate
Step 2 of 5: Phosphoglycerate kinase, gene pgk (PputGB1_5012), UniProt B0KLY7, EC 2.7.2.3
  (2R)-3-phosphoglycerate + ATP = (2R)-3-phospho-glyceroyl phosphate + ADP [RHEA:14801]
  Location: Cytoplasm
  Evidence for the pathway: by sequence model
Step 3 of 5: 2,3-bisphosphoglycerate-independent phosphoglycerate mutase, gene gpmI (PputGB1_5107), UniProt B0KN11, EC 5.4.2.12
  (2R)-2-phosphoglycerate = (2R)-3-phosphoglycerate [RHEA:15901]
  Cofactors: Mn(2+)
  Evidence for the pathway: by sequence model
Step 4 of 5: Enolase, gene eno (PputGB1_1166), UniProt B0KSB9, EC 4.2.1.11
  (2R)-2-phosphoglycerate = phosphoenolpyruvate + H2O [RHEA:10164]
  Cofactors: Mg(2+)
  Location: Cytoplasm. Secreted. Cell surface
  Evidence for the pathway: by sequence model

Pathway: glycolysis (carbohydrate degradation) in Pseudomonas putida (strain GB-1).
